Candidate Homo sapiens genes, from OCR of the figure and alias matching: MYC, CDH1, EGF

Caption: (Top) A signaling pathway for lung cancer. (Bottom) Network of interactions between cells involved (cancer cells, fibroblasts, Th17 cells, N1 cells, N2 cells, CD8+ T cells, Tregs) and cytokines and growth factors (EGF, IL-6, IL-10, IL-12, MMPs, TGFβ). By convention, the kinetic interpretation of solid arrows and hammerheads in the interaction network represents induction (arrow) and inhibition (hammerhead), respectively. The module on the left and right will be represented by a module ‘C’ and ‘I’, respectively, in our simplified mathematical model. References for each interaction (number on the arrow or hammerhead) are provided in .
Paper: Role of tumor-associated neutrophils in regulation of tumor growth in lung cancer development: A mathematical model. Yangjin Kim, et al. PLoS One. 2019;14(1):e0211041. PMC6349324, Fig 1
Pathway figure: Role of tumor-associated neutrophils in regulation of tumor growth in lung cancer development: A mathematical model
